MNXR114418: reaction in the MetaNetX namespace

Reaction: bacteriohopanetetrol glucosamine = bacteriohopanetetrol cyclitol ether
Mass and charge balanced.
Compounds:
- bacteriohopanetetrol glucosamine (MNXM164575; chebi:132143), C41H73NO8, charge 0, SMILES C[C@H](CC[C@@H](O)[C@@H](O)[C@@H](O)CO[C@@H]1O[C@H](CO)[C@@H](O)[C@H](O)[C@H]1N)[C@H]1CC[C@]2(C)[C@H]3CC[C@@H]4[C@@]5(C)CCCC(C)(C)[C@@H]5CC[C@@]4(C)[C@]3(C)CC[C@@H]12
- bacteriohopanetetrol cyclitol ether (MNXM167155; chebi:132144), C41H73NO8, charge 0, SMILES C[C@H](CC[C@@H](O)[C@@H](O)[C@@H](O)CO[C@H]1[C@H](N)[C@@H](O)[C@H](O)[C@]1(O)CO)[C@H]1CC[C@]2(C)[C@H]3CC[C@@H]4[C@@]5(C)CCCC(C)(C)[C@@H]5CC[C@@]4(C)[C@]3(C)CC[C@@H]12

The same reaction in each source database:
- KEGG R11117: Bacteriohopanetetrol-glucosamine <=> Bacteriohopanetetrol cyclitol ether
